Tor1a (MGI:MGI:1353568)
GO-CAM causal activity model. Organism: Mus musculus.

Annotated activities:
- Tor1a has identical protein binding [PMID 20015956]
- Tor1a has identical protein binding; input Tor1a; occurs in liver [PMID 20015956]
- Tor1a acts causally upstream of or within nuclear envelope organization (occurs in neuron) [PMID 16364897]
- Tor1a acts causally upstream of or within nuclear membrane organization (occurs in fibroblast) [PMID 20457914]
- Tor1a acts causally upstream of or within nuclear membrane organization (occurs in neuron; occurs in brain) [PMID 20457914]
- Tor1a acts causally upstream of or within nuclear membrane organization (occurs in neuron) [PMID 20080676, PMID 20457914]
- Tor1a has protein binding; input Klhl14; occurs in cerebellum [PMID 19535332]
- Tor1a has protein binding; input Tor1aip1 [PMID 15767459]
- Tor1a has protein binding; input Tor1aip2 [PMID 15767459]
Other statements:
- Tor1a (located in cytoplasm) [PMID 11730696]
- Tor1a (located in endoplasmic reticulum lumen) [PMID 20015956]
- Tor1a (located in endoplasmic reticulum) [PMID 15767459]
- Tor1a (located in nuclear envelope (part of neuron; part of cerebral cortex)) [PMID 20457914]
- Tor1a (located in nucleus) [PMID 11730696]